Nitrendipine
Felis catus, Comparative Toxicogenomics Database, MeSH D009568

Effects on cell and tissue processes:
- Nitrendipine results in decreased regulation of blood pressure, in Blood Vessels (PMID 1689412)
